Relations of Homo sapiens VARS1 in HumanCyc, through Pathway Commons
The pairs below are inferred automatically from reactions and complexes. Any citations are for those, not for the pair itself.

VARS1 catalyses a step that follows the step catalysed by SLC6A18 [PMID 19478081].
VARS1 catalyses a step that precedes the step catalysed by AK1; AK2 [PMID 5484814, 6182143, 8428657]; AK3; AK4; AK5 [PMID 10215863]; AK7; AK8; AMPD1 [PMID 1429593, 8428657, 9857047]; AMPD2 [PMID 1429593, 7646062, 8428657, 9857047, 15646034]; AMPD3 [PMID 1429593, 8428657, 9857047]; NT5C1A [PMID 8967393, 11133996]; NT5C1B [PMID 8428657, 11690631, 12750059]; NT5C2; NT5C3A; NT5E.